Target: TACO1
Organism: Homo sapiens
Identifier: Q9BSH4
Protein name: Translational activator of cytochrome c oxidase 1

Regulation collected from pathway and interaction resources:
1. Binding partners, no direction known: SAT1 [HPRD, HuRI, IntAct, SPIKE; PMID 16189514, 32296183, 17145710]

Intercellular roles and location: intracellular